EC 3.5.99.9: 2-nitroimidazole nitrohydrolase (BRENDA)
Reaction: 2-nitroimidazole + H2O = imidazol-2-one + nitrite
Class: Hydrolases > Acting on carbon-nitrogen bonds, other than peptide bonds > In other compounds
Synonyms: 2NI denitrase, 2NI nitrohydrolase, NnhA

Protein:
- nnhA (F4ZCI3); Mycobacterium sp., Mycobacterium sp. JS330 [Qu 2011]

Natural substrates and products:
- 2-nitroimidazole + H2O -> imidazol-2-one + nitrite; Mycobacterium sp., Mycobacterium sp. JS330 [Qu 2011]

Substrates and products:
- no activity with 4-nitroimidazole, metronidazole, 2,4-dinitroimidazole, 3-nitro-1,2,4-triazol-5-one, nitazoxanide, or tizoxanide; Mycobacterium sp., Mycobacterium sp. JS330 [Qu 2011]
- benznidazole + H2O -> N-benzyl-2-(2-oxo-2,3-dihydro-1H-imidazol-1-yl)acetamide + nitrite; Mycobacterium sp., Mycobacterium sp. JS330 [Qu 2011]

Cofactors:
- no cofactors required, no oxygen consumption; Mycobacterium sp. [Qu 2011]

Metals and ions:
- NaCl (1 mM, stimulation); Mycobacterium sp. [Qu 2011]

Specific activity:
- 0.011 µmol/min/mg (substrate benznidazole, pH 7.2, 24°C); Mycobacterium sp. [Qu 2011]
- 0.0236 µmol/min/mg (substrate 2-nitroimidazole, pH 7.2, 24°C); Mycobacterium sp. [Qu 2011]

Function:
- metabolism (Initial step in the biodegradation of 2-nitroimidazole by Mycobacterium sp. JS330. This is the first hydrolytic enzyme involved in elimination of the nitro group. The organism grows on 2-nitroimidazole as sole carbon source.); Mycobacterium sp. [Qu 2011]

Localisation:
- cytoplasm; Mycobacterium sp. [Qu 2011]

pH optimum:
- 7.2; Mycobacterium sp. [Qu 2011]

Temperature optimum:
- 24 °C; Mycobacterium sp. [Qu 2011]

Cloning:
- expressed in Escherichia coli; Mycobacterium sp. [Qu 2011]

Names used:
- 2NI denitrase; Mycobacterium sp. [Qu 2011]
- 2NI nitrohydrolase; Mycobacterium sp. [Qu 2011]
- NnhA; Mycobacterium sp. [Qu 2011]

References:
[Qu 2011] Qu, Y.; Spain, J.C. Catabolic pathway for 2-nitroimidazole involves a novel nitrohydrolase that also confers drug resistance (2011), Environ. Microbiol., 13, 1010-1017.